Glycan: (Gal)3 (Glc)1 (GlcNAc)2 (LFuc)1
KEGG glycan G12225

Properties:
  Mass: 1219.1
  Composition: (Gal)3 (Glc)1 (GlcNAc)2 (LFuc)1

Cross-references:
  CCSD
  GlyTouCan: G94097TZ
  JCGGDB: JCGG-STR015894
